A lipid-related gene of Danio rerio (LIPID MAPS Proteome Database).

GO function: protein heterodimerization activity (ISS); protein homodimerization activity (ISS); transporter activity (ISS)
GO process: bile acid and bile salt transport (ISS); transport (ISS)
GO component: endoplasmic reticulum membrane (ISS); integral component of membrane (ISS); plasma membrane (ISS); protein complex (ISS)
Domains: Organic solute transporter subunit alpha/Transmembrane protein 184

This is slc51a, solute carrier family 51, alpha subunit (Danio rerio).